Relations of Homo sapiens PDE6B in Recon X, through Pathway Commons
Pathway Commons derived these pairs by rule from the database's reactions. Any PMIDs belong to those reactions, and may not test the pair.

PDE6B catalyses a step that follows the step catalysed by GUCY1A1 [PMID 1352257, 1356371, 1720239, 1722240, 2155175, 2161380 and 43 more]; GUCY1A2 [PMID 1352257, 1356371, 1720239, 1722240, 2155175, 2161380 and 43 more]; GUCY1B1 [PMID 1352257, 1356371, 1720239, 1722240, 2155175, 2161380 and 43 more]; GUCY1B2 [PMID 1352257, 1356371, 1720239, 1722240, 2155175, 2161380 and 43 more]; GUCY2C [PMID 1352257, 7601467, 7761400, 7777544, 7954658, 8786098 and 24 more]; GUCY2D [PMID 1352257, 1356371, 1720239, 1722240, 2155175, 2161380 and 43 more]; GUCY2F [PMID 1352257, 1356371, 1720239, 1722240, 2155175, 2161380 and 43 more]; NPR1 [PMID 1352257, 7601467, 7761400, 7777544, 7954658, 8786098 and 24 more].
PDE6B catalyses a step that precedes the step catalysed by AKR1A1 [PMID 8786098, 8884271, 9210593, 9419816, 9624146, 9716380 and 12 more]; AKR1B1 [PMID 8786098, 8884271, 9210593, 9419816, 9624146, 9716380 and 12 more]; GMPR [PMID 218932, 1720239, 1722240, 2155175, 2161380, 2473195 and 28 more]; GMPR2 [PMID 218932, 1720239, 1722240, 2155175, 2161380, 2473195 and 28 more]; GUK1 [PMID 8786098, 8884271, 9210593, 9419816, 9624146, 9716380 and 10 more]; NT5C2 [PMID 8450671, 8786098, 8884271, 9210593, 9419816, 9624146 and 11 more].
PDE6B controls consumption of 3',5'-cyclic GMP(1-) [PMID 8786098, 8884271, 9210593, 9419816, 9624146, 9716380 and 10 more].
PDE6B controls production of guanosine 5'-monophosphate(2-) [PMID 1720239, 1722240, 2155175, 2161380, 2473195, 2835761 and 24 more].
PDE6B is in a complex with PDE6A; PDE6C; PDE6D; PDE6G; PDE6H.